Wybutosine-tRNA(Phe) biosynthesis in Yarrowia lipolytica (strain CLIB 122 / E 150) (Yeast) (Candida lipolytica)

Class: tRNA modification

Member: tRNA wybutosine-synthesizing protein 4, gene PPM2 (YALI0E33209g), UniProt Q6C3P4, EC 2.1.1.290, 2.3.1.231
  7-[(3S)-3-amino-3-carboxypropyl]wyosine(37) in tRNA(Phe) + S-adenosyl-L-methionine = 7-[(3S)-(3-amino-3-methoxycarbonyl)propyl]wyosine(37) in tRNA(Phe) + S-adenosyl-L-homocysteine [RHEA:36903]
  7-[(3S)-(3-amino-3-methoxycarbonyl)propyl]wyosine(37) in tRNA(Phe) + S-adenosyl-L-methionine + CO2 = wybutosine(37) in tRNA(Phe) + S-adenosyl-L-homocysteine + 2 H(+) [RHEA:37119]
  Location: Cytoplasm
